L-aspartate N-monooxygenase (nitrosuccinate-forming)
Rhea reaction RHEA:69008

Enzyme classification: EC 1.14.13.248, L-aspartate N-monooxygenase (nitrosuccinate-forming)
Equation: L-aspartate + 3 NADPH + 3 O2 + 2 H(+) = 2-nitrobutanedioate + 3 NADP(+) + 4 H2O
Left side:
- L-aspartate [L-aspartate(1−)]: CHEBI:29991; formula C4H6NO4, charge -1; SMILES [NH3+][C@@H](CC(=O)[O-])C(=O)[O-]
- 3 x NADPH [NADPH(4−)]: CHEBI:57783; formula C21H26N7O17P3, charge -4; SMILES NC(=O)C1=CN([C@@H]2O[C@H](COP(=O)([O-])OP(=O)([O-])OC[C@H]3O[C@@H](n4cnc5c(N)ncnc54)[C@H](OP(=O)([O-])[O-])[C@@H]3O)[C@@H](O)[C@H]2O)C=CC1
- 3 x O2 [dioxygen]: CHEBI:15379; formula O2, charge 0; SMILES O=O
- 2 x H(+) [hydron]: CHEBI:15378; formula H, charge 1; SMILES [H+]
Right side:
- 2-nitrobutanedioate: CHEBI:180682; formula C4H3NO6, charge -2; SMILES O=C([O-])C[C@@H](C(=O)[O-])[N+](=O)[O-]
- 3 x NADP(+) [NADP(3−)]: CHEBI:58349; formula C21H25N7O17P3, charge -3; SMILES NC(=O)c1ccc[n+]([C@@H]2O[C@H](COP(=O)([O-])OP(=O)([O-])OC[C@H]3O[C@@H](n4cnc5c(N)ncnc54)[C@H](OP(=O)([O-])[O-])[C@@H]3O)[C@@H](O)[C@H]2O)c1
- 4 x H2O [water]: CHEBI:15377; formula H2O, charge 0; SMILES O
Reaction SMILES (left to right): [NH3+][C@@H](CC(=O)[O-])C(=O)[O-].NC(=O)C1=CN([C@@H]2O[C@H](COP(=O)([O-])OP(=O)([O-])OC[C@H]3O[C@@H](N4C=NC5=C4N=CN=C5N)[C@H](OP(=O)([O-])[O-])[C@@H]3O)[C@@H](O)[C@H]2O)C=CC1.NC(=O)C1=CN([C@@H]2O[C@H](COP(=O)([O-])OP(=O)([O-])OC[C@H]3O[C@@H](N4C=NC5=C4N=CN=C5N)[C@H](OP(=O)([O-])[O-])[C@@H]3O)[C@@H](O)[C@H]2O)C=CC1.NC(=O)C1=CN([C@@H]2O[C@H](COP(=O)([O-])OP(=O)([O-])OC[C@H]3O[C@@H](N4C=NC5=C4N=CN=C5N)[C@H](OP(=O)([O-])[O-])[C@@H]3O)[C@@H](O)[C@H]2O)C=CC1.O=O.O=O.O=O.[H+].[H+]>>O=C([O-])C[C@@H](C(=O)[O-])[N+](=O)[O-].NC(=O)C1=CC=C[N+]([C@@H]2O[C@H](COP(=O)([O-])OP(=O)([O-])OC[C@H]3O[C@@H](N4C=NC5=C4N=CN=C5N)[C@H](OP(=O)([O-])[O-])[C@@H]3O)[C@@H](O)[C@H]2O)=C1.NC(=O)C1=CC=C[N+]([C@@H]2O[C@H](COP(=O)([O-])OP(=O)([O-])OC[C@H]3O[C@@H](N4C=NC5=C4N=CN=C5N)[C@H](OP(=O)([O-])[O-])[C@@H]3O)[C@@H](O)[C@H]2O)=C1.NC(=O)C1=CC=C[N+]([C@@H]2O[C@H](COP(=O)([O-])OP(=O)([O-])OC[C@H]3O[C@@H](N4C=NC5=C4N=CN=C5N)[C@H](OP(=O)([O-])[O-])[C@@H]3O)[C@@H](O)[C@H]2O)=C1.[H]O[H].[H]O[H].[H]O[H].[H]O[H]
Status: approved, chemically balanced.
Cross-references: MetaCyc RXN-22528; KEGG R12907
Comment: Multi-step reaction: RHEA:69020 + RHEA:69024 + RHEA:69032 + RHEA:69040

Enzymes curated in Swiss-Prot (3 proteins, 3 organisms):
- Aspergillus oryzae (strain ATCC 42149 / RIB 40) (Yellow koji mold): npaA, Nitrosuccinic acid synthase npaA (Q2U3H8; physiological direction left-to-right; experimental; PMID:38588324)
- Streptomyces cremeus: creE, L-aspartate N-monooxygenase (nitrosuccinate-forming) (A0A0K2JL70; physiological direction left-to-right; experimental; PMID:26689788)
- Streptomyces davaonensis (strain DSM 101723 / JCM 4913 / KCC S-0913 / 768): BN159_4422, L-aspartate N-monooxygenase (nitrosuccinate-forming) (K4QXN8; experimental; PMID:30120394)

Literature: PMID:26689788, PMID:30120394, PMID:38588324
